1,1-bis(4-hydroxyphenyl)-2,2-dichloroethylene
Rattus norvegicus, Comparative Toxicogenomics Database, MeSH C000705689

1,1-bis(4-hydroxyphenyl)-2,2-dichloroethylene results in decreased expression of mRNA:
- Cyp11a1, Cyp17a1, Dhcr7, Insl3, Scarb1, Star (PMID 33983380)

1,1-bis(4-hydroxyphenyl)-2,2-dichloroethylene binds to protein:
- Ar (PMID 31836225)

Effects on cell and tissue processes:
- 1,1-bis(4-hydroxyphenyl)-2,2-dichloroethylene affects testosterone biosynthetic process, in Fetus, Testis (PMID 33983380)
- [1,1-bis(4-hydroxyphenyl)-2,2-dichloroethylene affects testosterone biosynthetic process] which results in decreased abundance of Testosterone, in Fetus, Testis (PMID 33983380)
